GCN4 (SGD:S000000735)
Organism: Saccharomyces cerevisiae S288C
Type: Gene Ontology causal activity model

Annotated activities:
- GCN4 has DNA-binding transcription activator activity, RNA polymerase II-specific [PMID 19940160]
- GCN4 has DNA-binding transcription activator activity, RNA polymerase II-specific; input GAL11 [PMID 19940160]
- GCN4 has DNA-binding transcription factor activity [PMID 16581788]
- GCN4 has RNA polymerase II-specific DNA-binding transcription factor binding; input TAF12 [PMID 20308326]
- GCN4 has RNA polymerase II-specific DNA-binding transcription factor binding; input RAP1 [PMID 21183953]
- GCN4 has chromatin binding [PMID 18794364]
- GCN4 acts in positive regulation of RNA polymerase II transcription preinitiation complex assembly [PMID 15121833]
- GCN4 acts in protein localization to nuclear periphery [PMID 31211995]
- GCN4 acts in negative regulation of transcription by RNA polymerase II (input PHM8) [PMID 26979516]
- GCN4 acts in positive regulation of cellular response to amino acid starvation [PMID 6351059]
- GCN4 acts in positive regulation of transcription by RNA polymerase II (happens during cellular response to nitrogen compound) [PMID 21148207]
- GCN4 acts in negative regulation of transcription by RNA polymerase II [PMID 15590823]
- GCN4 acts in positive regulation of transcription initiation by RNA polymerase II [PMID 1425591]
- GCN4 acts in negative regulation of ribosomal protein gene transcription by RNA polymerase II (part of cellular response to nutrient levels) [PMID 21183953]
- GCN4 has sequence-specific DNA binding [PMID 3464968]
Other statements:
- GCN4 (located in nucleus) [PMID 14648200]